UDP-glucose 6-dehydrogenase (ugd, b2028, UniProt P76373); also called UDP-Glc dehydrogenase, UDP-GlcDH, UDPGDH

Organism: Escherichia coli K-12 MG1655
EC: 1.1.1.22
General function: Involved in oxidation-reduction process
Specific function: UDP-glucose + 2 NAD(+) + H(2)O = UDP- glucuronate + 2 NADH

Pathways
Amino sugar and nucleotide sugar metabolism III (PW000895); Starch and sucrose metabolism (PW000941); colanic acid building blocks biosynthesis (PW000951); Amino sugar and nucleotide sugar metabolism (ec00520); Ascorbate and aldarate metabolism (ec00053); Metabolic pathways (eco01100); Pentose and glucuronate interconversions (ec00040); Starch and sucrose metabolism (ec00500)

Metabolites
Hydrogen ion; NAD; NADH; UDP-Glucose; UDP-Glucuronic acid; Uridine diphosphate glucuronic acid; Water

Gene Ontology
Function: binding; catalytic activity; NAD or NADH binding; nucleotide binding; oxidoreductase activity; oxidoreductase activity, acting on CH-OH group of donors; oxidoreductase activity, acting on the CH-OH group of donors, NAD or NADP as acceptor
Process: metabolic process; oxidation reduction

References
PMID 9278503, PMID 12851388, PMID 16738553, PMID 9097040